Drug: Oxycodone hydrochloride (USP)
KEGG drug D00847
Also called: Oxecta (TN); Oxycontin (TN); Roxicodone (TN)

Properties:
- Formula: C18H21NO4. HCl
- Exact mass: 351.1237
- Mol weight: 351.82

Efficacy:
- Analgesic (narcotic), Opioid receptor agonist

Targets:
- OPRM1
- OPRK1
- OPRD1

Pathways of the targets:
- Neuroactive ligand-receptor interaction (hsa04080)

Metabolism:
- Enzyme: CYP3A4; CYP2D6

Class:
- Neuropsychiatric agent
- DG01564  Opioid receptor agonist
- Analgesic
- DG01984  Opioid analgesics
- Metabolizing enzyme substrate
- DG01644  CYP2D6 substrate
- DG01633  CYP3A/CYP3A4 substrate
- DG02913  CYP3A4 substrate

Products:
- OXYCODONE HCL (Direct_Rx), OXYCODONE HCL (Direct_Rx), OXYCODONE HCL (Direct_Rx), OXYCODONE HCL (Direct_Rx), OXYCODONE HCL (Direct_Rx), OXYCODONE HYDCHLORIDE (Quality Care Products LLC), OXYCODONE HYDCHLORIDE (Quality Care Products LLC), OXYCODONE HYDROCHLORIDE (ANI Pharmaceuticals), OXYCODONE HYDROCHLORIDE (ANI Pharmaceuticals), OXYCODONE HYDROCHLORIDE (Alvogen), OXYCODONE HYDROCHLORIDE (American Health Packaging), OXYCODONE HYDROCHLORIDE (American Health Packaging), OXYCODONE HYDROCHLORIDE (Amneal Pharmaceuticals LLC), OXYCODONE HYDROCHLORIDE (Amneal Pharmaceuticals of New York LLC), OXYCODONE HYDROCHLORIDE (Ascent Pharmaceuticals), OXYCODONE HYDROCHLORIDE (Asclemed USA), OXYCODONE HYDROCHLORIDE (Asclemed USA), OXYCODONE HYDROCHLORIDE (Asclemed USA), OXYCODONE HYDROCHLORIDE (Aurolife Pharma), OXYCODONE HYDROCHLORIDE (Bryant Ranch Prepack), OXYCODONE HYDROCHLORIDE (Bryant Ranch Prepack), OXYCODONE HYDROCHLORIDE (Bryant Ranch Prepack), OXYCODONE HYDROCHLORIDE (Bryant Ranch Prepack), OXYCODONE HYDROCHLORIDE (Bryant Ranch Prepack), OXYCODONE HYDROCHLORIDE (Bryant Ranch Prepack), OXYCODONE HYDROCHLORIDE (Bryant Ranch Prepack), OXYCODONE HYDROCHLORIDE (Bryant Ranch Prepack), OXYCODONE HYDROCHLORIDE (Bryant Ranch Prepack), OXYCODONE HYDROCHLORIDE (Bryant Ranch Prepack), OXYCODONE HYDROCHLORIDE (Bryant Ranch Prepack), OXYCODONE HYDROCHLORIDE (Bryant Ranch Prepack), OXYCODONE HYDROCHLORIDE (Bryant Ranch Prepack), OXYCODONE HYDROCHLORIDE (Bryant Ranch Prepack), OXYCODONE HYDROCHLORIDE (Bryant Ranch Prepack), OXYCODONE HYDROCHLORIDE (Bryant Ranch Prepack), OXYCODONE HYDROCHLORIDE (Bryant Ranch Prepack), OXYCODONE HYDROCHLORIDE (Bryant Ranch Prepack), OXYCODONE HYDROCHLORIDE (Bryant Ranch Prepack), OXYCODONE HYDROCHLORIDE (Bryant Ranch Prepack), OXYCODONE HYDROCHLORIDE (Bryant Ranch Prepack), OXYCODONE HYDROCHLORIDE (Bryant Ranch Prepack), OXYCODONE HYDROCHLORIDE (Bryant Ranch Prepack), OXYCODONE HYDROCHLORIDE (Bryant Ranch Prepack), OXYCODONE HYDROCHLORIDE (Bryant Ranch Prepack), OXYCODONE HYDROCHLORIDE (Camber Pharmaceuticals), OXYCODONE HYDROCHLORIDE (DIRECT RX), OXYCODONE HYDROCHLORIDE (Epic Pharma), OXYCODONE HYDROCHLORIDE (Eywa Pharma), OXYCODONE HYDROCHLORIDE (Eywa Pharma), OXYCODONE HYDROCHLORIDE (Hikma Pharmceuticals USA), OXYCODONE HYDROCHLORIDE (KVK-TECH), OXYCODONE HYDROCHLORIDE (KVK-TECH), OXYCODONE HYDROCHLORIDE (KVK-Tech), OXYCODONE HYDROCHLORIDE (Lupin Pharmaceuticals), OXYCODONE HYDROCHLORIDE (Lupin Pharmaceuticals), OXYCODONE HYDROCHLORIDE (MAJOR PHARMACEUTICALS), OXYCODONE HYDROCHLORIDE (MAJOR PHARMACEUTICALS), OXYCODONE HYDROCHLORIDE (Major Pharmaceuticals), OXYCODONE HYDROCHLORIDE (Novel Laboratories), OXYCODONE HYDROCHLORIDE (NuCare Pharmaceuticals), OXYCODONE HYDROCHLORIDE (NuCare Pharmaceuticals), OXYCODONE HYDROCHLORIDE (NuCare Pharmaceuticals), OXYCODONE HYDROCHLORIDE (PAI Holdings), OXYCODONE HYDROCHLORIDE (Precision Dose), OXYCODONE HYDROCHLORIDE (QUAGEN PHARMACEUTICALS LLC), OXYCODONE HYDROCHLORIDE (Quality Care Products LLC), OXYCODONE HYDROCHLORIDE (RedPharm Drug), OXYCODONE HYDROCHLORIDE (Redpharm Drug), OXYCODONE HYDROCHLORIDE (Redpharm Drug), OXYCODONE HYDROCHLORIDE (Redpharm Drug), OXYCODONE HYDROCHLORIDE (Rhodes Pharmaceuticals LLC), OXYCODONE HYDROCHLORIDE (ST. MARY'S MEDICAL PARK PHARMACY), OXYCODONE HYDROCHLORIDE (ST. MARY'S MEDICAL PARK PHARMACY), OXYCODONE HYDROCHLORIDE (ST. MARY'S MEDICAL PARK PHARMACY), OXYCODONE HYDROCHLORIDE (ST. MARY'S MEDICAL PARK PHARMACY), OXYCODONE HYDROCHLORIDE (SpecGx LLC), OXYCODONE HYDROCHLORIDE (SpecGx LLC), OXYCODONE HYDROCHLORIDE (Strides Pharma Science Limited), OXYCODONE HYDROCHLORIDE (XLCare Pharmaceuticals), OXYCODONE HYDROCHLORIDE ORAL SOLUTION (Aurolife Pharma)

Classification:
- Anatomical Therapeutic Chemical (ATC) classification > N NERVOUS SYSTEM > N02 ANALGESICS > N02A OPIOIDS > N02AA Natural opium alkaloids > N02AA05 Oxycodone
- USP drug classification > Analgesics > Opioid Analgesics, Long-acting > Oxycodone
- USP drug classification > Analgesics > Opioid Analgesics, Short-acting > Oxycodone
- Drug groups > Neuropsychiatric agent > DG01564  Opioid receptor agonist > DG00813  Oxycodone
- Drug groups > Analgesic > DG01984  Opioid analgesics > DG00813  Oxycodone
- Drug groups > Metabolizing enzyme substrate > DG01644  CYP2D6 substrate > DG00813  Oxycodone
- Drug groups > Metabolizing enzyme substrate > DG01633  CYP3A/CYP3A4 substrate > DG02913  CYP3A4 substrate > DG00813  Oxycodone
- Target-based classification of drugs > G Protein-coupled receptors > Rhodopsin family > Opioid > OPRM1
- Target-based classification of drugs > G Protein-coupled receptors > Rhodopsin family > Opioid > OPRK1
- Target-based classification of drugs > G Protein-coupled receptors > Rhodopsin family > Opioid > OPRD1
- Drug metabolizing enzymes and transporters [br08309.html] > Drug metabolizing enzymes

Comment:
- Opium alkaloid
- Same as: C08026
- ATC code: N02AA05
- Chemical structure group: DG00813
- Product (DG00813): D05312<US> D00847<US> D05462<JP>
- Product (mixture): D02153<US> D11176<US>

Cross-references:
- CAS: 124-90-3
- PubChem: 7847912
- ChEBI: 7859
- LigandBox: D00847
- J-GLOBAL: J281.239H
